L-rhamnose metabolism in Salmonella schwarzengrund (strain CVM19633)

Class: Carbohydrate metabolism

Member: L-rhamnose mutarotase, gene rhaM (SeSA_A4257), UniProt B4TPQ4, EC 5.1.3.32
  alpha-L-rhamnose = beta-L-rhamnose [RHEA:25584]
  Location: Cytoplasm
  Function: Involved in the anomeric conversion of L-rhamnose.
  Evidence for the pathway: by sequence model
